MNXR197926: alpha-N-acetylneuraminate alpha-2,8-sialyltransferase

Reaction: CMP + a ganglioside GD3 (d18:1(4E)) = CMP-N-acetyl-beta-neuraminate + a ganglioside GM3
Not balanced or not checked.
EC numbers: 2.4.3.8 (alpha-N-acetylneuraminate alpha-2,8-sialyltransferase)

The same reaction in each source database:
- MetaCyc RXN-18275: CMP-N-acetyl-beta-neuraminate + a ganglioside GM3 => a ganglioside GD3 + CMP + H+
